A scheme of cross-talk interactions in the mechanism of liver IRI between IRF3-dependent Type-I IFN signaling downstream of TLR4 activation and HO-1/Nrf2 system
Disruption of Type-I IFN Pathway Ameliorates Preservation Damage in Mouse Orthotopic Liver Transplantation via HO-1 Dependent Mechanism. Xiu-Da Shen, et al. Am J Transplant. ;12(7):1730-1739. PMC3618475, Figure 7

A scheme of cross-talk interactions in the mechanism of liver IRI between IRF3-dependent Type-I IFN signaling downstream of TLR4 activation and HO-1/Nrf2 system. IFNAR deficiency promotes cytoprotection by upregulating HO-1/Nrf2, which also blocks STAT1-mediated IFN target genes (e.g., CXCL10) (). In addition, myeloid HO-1 may regulate innate immunity through its direct binding to the transcription factor IRF3 and modulating IFN-β expression ().

Automatic matches of the figure's words to Homo sapiens gene names (unchecked): IRF6, IRF3, IFNB1, IFNAR1, IFNA1, STAT1, CXCL10
